A biochemical reaction

Equation
ATP + Guanosine <=> ADP + GMP

Compounds
- ATP (C00002, C10H16N5O13P3)
- ADP (C00008, C10H15N5O10P2)
- GMP (C00144, C10H14N5O8P)
- Guanosine (C00387, C10H13N5O5)

Substrate-product pairs
- ATP / ADP (RC00002)
- GMP / Guanosine (RC00017)

Pathways
- Purine metabolism (map00230)
- Metabolic pathways (map01100)
- Nucleotide metabolism (map01232)

Name of this reaction: ATP:guanosine 5'-phosphotransferase
KEGG reaction R01228

Enzymes
- inosine kinase (EC 2.7.1.73)

Orthologs
- inosine kinase (gsk, K00892): E. coli gsk
- nucleoside kinase (K22026)

Cross-references
- RHEA: 27713
